KIF21B
Organism: Homo sapiens
Identifier: O75037
Protein name: Kinesin-like protein KIF21B

Regulation collected from pathway and interaction resources:
1. TRIM31 (E3 ubiquitin-protein ligase TRIM31) activates KIF21B [SIGNOR; PMID 24086586]

Intercellular roles and location: intracellular